Reaction: H(+) (MNXM1) + acetate (MNXM26) + phosphate (MNXM9) = phosphonoacetate (MNXM3034) + H2O (WATER)
Mass and charge balanced.
Compounds:
- H(+) (MNXM1; mnx:PROTON), H, charge 1, SMILES [H+]
- acetate (MNXM26; chebi:30089), C2H3O2, charge -1, SMILES CC(=O)[O-]
- phosphate (MNXM9; chebi:43474), HO4P, charge -2, SMILES [H]OP(=O)([O-])[O-]
- phosphonoacetate (MNXM3034; chebi:57488), C2H3O5P, charge -2, SMILES O=C([O-])CP(=O)([O-])O
- H2O (WATER; mnx:WATER), H2O, charge 0, SMILES [H]O[H]

The same reaction in each source database:
- KEGG: Phosphonoacetate + H2O <=> Acetate + Orthophosphate
- MetaCyc: H2O + phosphonoacetate => H+ + phosphate + acetate
- Rhea: phosphonoacetate + H2O = acetate + phosphate + H(+)
- ModelSEED: H2O + Fosfonet = Phosphate + Acetate + H+

Names: phosphonoacetate phosphonohydrolase; Phosphonoacetate phosphonohydrolase; R00318; phosphonoacetate hydrolase
EC numbers: 3.11.1.2 (phosphonoacetate hydrolase)
Source identifiers: KEGG R00318, MetaCyc 3.11.1.2-RXN, Rhea 16749, ModelSEED rxn00228
MetaNetX MNXR106470
